Relations of Homo sapiens ZNF143 in Comparative Toxicogenomics Database, through Pathway Commons
This database curates links between chemicals and genes. Its gene-to-gene pairs are inferred by rule, often only because both genes are linked to the same chemical, so the cited papers may not show a direct effect.

ZNF143 has its expression controlled by IGF1.
ZNF143 is affected by 2,3,7,8-tetrachlorodibenzodioxine [PMID 22298810]; Aflatoxin B2 alpha [PMID 30157460]; Arsenic [PMID 25304211]; Copper [PMID 24690739]; N(alpha)-methyl-L-tryptophan [PMID 31054353]; Resveratrol [PMID 23557933]; acrylamide [PMID 32763439]; aflatoxin B1 [PMID 27153756]; all-trans-retinoic acid [PMID 33167477]; atrazine [PMID 22378314]; benzo[a]pyrene [PMID 27901495, 30157460]; benzo[e]pyrene [PMID 30157460]; bisphenol A [PMID 29275510, 34947998]; butanal [PMID 26079696]; cisplatin [PMID 27392435]; copper(II) oxide [PMID 22077320]; copper(II) sulfate [PMID 19549813]; cyclosporin A [PMID 20106945, 25562108]; dibenziodolium [PMID 20733350]; dicrotophos [PMID 28302478]; disulfiram [PMID 24690739]; doxorubicin [PMID 29803840]; methapyrilene [PMID 30157460]; monodansylcadaverine [PMID 20733350]; paracetamol [PMID 29067470].
ZNF143 is affected by reactive oxygen species [PMID 20733350]; silicon dioxide [PMID 23806026, 25351596]; urethane [PMID 28818685]; valproic acid [PMID 23179753]; wortmannin [PMID 20733350].